Valine, leucine and isoleucine biosynthesis in an organism that the file does not name
Subsystem of OptFlux repository model iCyn731, a genome-scale metabolic model of an organism that the file does not name. It holds 16 reactions and 9 genes.
The model file names no subsystems; reactions are grouped by the subsystem or pathway that their identifiers have in BiGG, VMH, KEGG or MetaCyc, so a group may be only a fragment of its pathway.

1. (R)-2-Methylmalate hydro-lyase, EC 4.2.1.35
   D-Citramalate <-> H2O + Citraconate  (cytosol)
   Genes: Cyan7425_1136 and Cyan7425_1327

2. 2-methylmaleate hydro-lyase, EC 4.2.1.35
   H2O + Citraconate <-> D-erythro-3-Methylmalate  (cytosol)
   Genes: Cyan7425_1136 and Cyan7425_1327

3. erythro methyl malate dehydrogenase, EC 1.1.1.85
   NAD + D-erythro-3-Methylmalate -> NADH + CO2 + 2-Oxobutyrate  (cytosol)
   Genes: Cyan7425_2577

4. 2-aceto-2-hydroxybutanoate synthase, EC 2.2.1.6
   Pyruvate + H+ + 2-Oxobutyrate -> CO2 + 2-Aceto-2-hydroxybutanoate  (cytosol)
   Genes: Cyan7425_2710 and Cyan7425_0544 and Cyan7425_0719

5. (S)-2-Aceto-2-hydroxybutanoate:NADP+ oxidoreductase (isomerizing), EC 1.1.1.86
   2-Aceto-2-hydroxybutanoate <-> (R)-3-Hydroxy-3-methyl-2-oxopentanoate  (cytosol)
   Genes: Cyan7425_1343

6. (R)-2,3-Dihydroxy-3-methylpentanoate:NADP+ oxidoreductase, EC 1.1.1.86
   H+ + NADPH + (R)-3-Hydroxy-3-methyl-2-oxopentanoate -> NADP + 2,3-Dihydroxy-3-methylvalerate  (cytosol)
   Genes: Cyan7425_1343

7. (R)-2,3-Dihydroxy-3-methylpentanoate hydro-lyase, EC 4.2.1.9
   2,3-Dihydroxy-3-methylvalerate -> H2O + 3MOP  (cytosol)
   Genes: Cyan7425_0847

8. (R)-2-Ethylmalate hydro-lyase, EC 4.2.1.35
   2-Ethyl-2-hydroxysuccinate <-> H2O + cpd2e2be  (cytosol)
   Genes: Cyan7425_1136 and Cyan7425_1327

9. 2-Ethylmaleate hydro-lyase, EC 4.2.1.35
   H2O + cpd2e2be <-> 2-Ethyl-3-hydroxysuccinate  (cytosol)
   Genes: Cyan7425_1136 and Cyan7425_1327

10. 3-Carboxy-3-hydroxy-4-methylpentanoate 3-methyl-2-oxobutanoate-lyase, EC 2.3.3.13
   H2O + Acetyl-CoA + 3-Methyl-2-oxobutanoate -> H+ + CoA + 2-Isopropylmalate  (cytosol)
   Genes: Cyan7425_0344

11. 2-Isopropylmalate hydro-lyase, EC 4.2.1.33
   2-Isopropylmalate <-> H2O + 2-Isopropylmaleate  (cytosol)
   Genes: Cyan7425_1136 and Cyan7425_1327

12. 3-Isopropylmalate hydro-lyase, EC 4.2.1.33
   3-Isopropylmalate <-> H2O + 2-Isopropylmaleate  (cytosol)
   Genes: Cyan7425_1136 and Cyan7425_1327

13. 3-Isopropylmalate:NAD+ oxidoreductase, EC 1.1.1.85
   NAD + 3-Isopropylmalate -> NADH + H+ + 2-isopropyl-3-oxosuccinate  (cytosol)
   Genes: Cyan7425_2577

14. 2-Oxo-4-methyl-3-carboxypentanoate decarboxylation
   H+ + 2-isopropyl-3-oxosuccinate -> CO2 + 4MOP  (cytosol)

15. (R)-2,3-Dihydroxy-3-methylbutanoate:NADP+ oxidoreductase, EC 1.1.1.86
   H+ + NADPH + 2-Oxo-3-hydroxyisovalerate -> NADP + 2,3-Dihydroxy-isovalerate  (cytosol)
   Genes: Cyan7425_1343

16. Citramalate synthase, EC 2.3.1.182
   H2O + Pyruvate + Acetyl-CoA -> H+ + CoA + Citramalate  (cytosol)
   Genes: Cyan7425_0344

Genes: Cyan7425_1136, Cyan7425_1327, Cyan7425_2577, Cyan7425_0344, Cyan7425_1343, Cyan7425_0847, Cyan7425_2710, Cyan7425_0544, Cyan7425_0719